# (Gal)1 (GlcNAc)3 (Man)4 (Asn)1
KEGG glycan G11011

[Properties]
* Mass: 1420.3 (Asn)
* Composition: (Gal)1 (GlcNAc)3 (Man)4 (Asn)1

[Cross-references]
* CCSD
* GlyTouCan: G95956WE
* JCGGDB: JCGG-STR030078
